EC 1.8.1.13: bis-gamma-glutamylcystine reductase (BRENDA)
Reaction: 2 gamma-glutamylcysteine + NADP+ = bis-gamma-glutamylcystine + NADPH + H+
Class: Oxidoreductases > Acting on a sulfur group of donors > With NAD+ or NADP+ as acceptor
Synonyms: EC 1.6.4.9, GCR, NADPH2:bis-g-glutamylcysteine oxidoreductase
BRENDA pathways: glutathione metabolism
KEGG pathways: Glutathione metabolism

Sundquist, A.R.; Fahey, R.C. The novel disulfide reductase bis-gamma-glutamylcystine reductase and dihydrolipoamide dehydrogenase from Halobacterium halobium: Purification by immobilized-metal-ion affinity chromatography and properties of the enzymes (1988), J. Bacteriol., 170, 3459-3467.
Organisms: Halobacterium salinarum
Natural substrates and products: bis-gamma-glutamylcystine + NADPH + H+ -> 2 gamma-glutamylcysteine + NADP+
Substrates and products: no activity detected with GSSG; lipoic acid disulfide and dihydrolipoamide are no substrates
Cofactors: FAD; NADH (less effective than NADPH); NADPH
Specific activity: 25 µmol/min/mg
Subunits: dimer (2 * 61000, SDS-PAGE)
Molecular weight: 61000 Da (2 * 61000, SDS-PAGE); 122000 Da (gel filtration)
Thermal stability: 60 °C (retains full activity after incubation in high-and intermediate-ionic-strength buffers, inactivated after incubation in low-ionic strength buffers); 80 °C (inactivation in buffers of each of the 3 ionic strengths, low-ionic, intermediate-ionic and high-ionic)
Stability: high-ionic-strength buffer above 2 M stabilizes during purification and storage; high-ionic-strength buffer above 3.5 M increases thermal stability
Storage: 20°C, stable to prolonged storage at room temperature in high-ionic-strength buffer above 3.5 M
Names used: GCR

Sundquist, A.R.; Fahey, R.C. The function of gamma-glutamylcysteine and bis-gamma-glutamylcystine reductase in Halobacterium halobium (1989), J. Biol. Chem., 264, 719-725.
Organisms: Halobacterium salinarum
Natural substrates and products: bis-gamma-glutamylcystine + NADPH + H+ -> 2 gamma-glutamylcysteine + NADP+
Substrates and products: 5,5'-dithiobis(2-nitrobenzoic acid) + NADPH -> 4-nitrobenzenethiol + NADP+; no activity detected with GSSG; lipoic acid disulfide and dihydrolipoamide are no substrates
Cofactors: FAD (flavoprotein, 1 mol FAD/mol subunit)
Inhibitors (-): AsO2- (25 mM arsenite, relative activity 46%); Cu2+ (relative activity less than 5%); Hg2+ (relative activity less than 5%); Zn2+ (relative activity less than 44%)
KM: 0.29 mM for NADPH; 0.81 mM for bis-gamma-glutamylcystine
kcat: 28.3 s-1 for FAD
Specific activity: 28 µmol/min/mg
Localisation: cytoplasm
Subunits: dimer (2 * 61000, SDS-PAGE)
Molecular weight: 61000 Da (2 * 61000, SDS-PAGE); 122000 Da
pH optimum: 7.5
pH range: 6.3-8.2 (about half-maximal activity at pH 6.3 and 8.2)
Stability: low-ionic-strength buffer below 1.0 M leads to rapid denaturation
Names used: GCR

Kim, J.; Copley, S.D. The orphan protein bis-?-glutamylcystine reductase joins the pyridine nucleotide disulfide reductase family (2013), Biochemistry, 52, 2905-2913.
Organisms: Halobacterium salinarum, Halobacterium salinarum NRC 1
Protein: merA (Q9HSN0) [Halobacterium salinarum, Halobacterium salinarum NRC 1]
Substrates and products: bis-gamma-glutamylcystine + NADPH + H+ -> 2 gamma-glutamylcysteine + NADP+ [Halobacterium salinarum, Halobacterium salinarum NRC 1]; enzyme is annotated as mercuric reductase. Enzyme that is expressed in Escherichia coli and refolded from inclusion bodies has robust bis-gamma-glutamylcystine reductase activity but no mercuric reductase activity [Halobacterium salinarum, Halobacterium salinarum NRC 1]
KM: 1.1 mM for bis-gamma-glutamylcystine (pH 6.7, temperature not specified in the publication) [Halobacterium salinarum]
kcat: 54 s-1 for bis-gamma-glutamylcystine (pH 6.7, temperature not specified in the publication) [Halobacterium salinarum]
kcat/KM: 49 mM-1 s-1 for bis-gamma-glutamylcystine (pH 6.7, temperature not specified in the publication) [Halobacterium salinarum]
Function: physiological function (enzyme is a member of the pyridine nucleotide disulfide oxidoreductase family) [Halobacterium salinarum]
Purification: both native enzyme and recombinant enzyme, from inclusion bodies [Halobacterium salinarum]
Names used: GCR [Halobacterium salinarum]